Pathway figure: Summary of deregulated genes within different glucose metabolism related pathways and the potential use of certain genes as independent predictors for OS and /or RFS
Paper: Identification of a Subtype of Hepatocellular Carcinoma with Poor Prognosis Based on Expression of Genes within the Glucose Metabolic Pathway. Xiaoli Zhang, et al. Cancers (Basel). 2019 Dec;11(12):2023. PMC6966574, F4
Text mining of the figure suggests these Homo sapiens genes: SLC2A2, SLC2A5, SLC2A9, HK3, IDNK, TKT, RBKS, G6PD, GLYCTK, RGN, DERA, GBE1, GYS2, UGP2, ENPP1, PYGB, PYGL, AGL, GBA3, PGM1, GPI, PCK1, PC, PCK2, F2, PFKFB3, PFKFB4, PFKP, FAS, ALDOB, ALDOA, GAPDH, IDH2, BPGM, ACLY, OGDHL, ALDH1B1, ALDH2, ALDH9A1, ENO1, ENO3, SDHD, PDK4, LDHD, SLC16A4, SLC16A2

Caption: Summary of deregulated genes within different glucose metabolism related pathways and the potential use of certain genes as independent predictors for OS and /or RFS. Red: genes significantly up-regulated in tumors. Green: genes significantly down-regulated in tumors compared to normal tissues. Bold: genes that could be used as independent predictors for OS and /or RFS after controlling for age, gender, and tumor stage in the multivariate Cox regression model (p-values < 0.05). ADH1A, ADH1B, and ADH6 were all down-regulated in HCC tumors in all five data sets, but they were not labeled in the graph since their specific function in glucose metabolic pathways is not clear.
